Caption: Subtype-dependent bimodal response to semaphorins is distinguished by protein synthesis requirement. Protein synthesis-dependent and -independent pathways are activated by different concentrations of Sema3f in both cervical and brachiothoracic motor neurons. In contrast, the low protein synthesis-dependent Sema3a pathway is observed only in brachiothoracic motor neurons, while both populations of neurons are responsive to high Sema3a (in a protein synthesis-independent manner). The cervical motor neurons appear to lack the receptors or the components of the transduction cascade linking low concentration of Sema3a to the protein translation machinery. Collapse induced by ephrin-As at all tested concentrations is independent of the protein synthesis pathway. prot., Protein.
Paper: Concentration-Dependent Requirement for Local Protein Synthesis in Motor Neuron Subtype-Specific Response to Axon Guidance Cues. Stéphane Nédelec, et al. J Neurosci. 2012 Jan 25;32(4):1496-1506. PMC3561907, F7
Pathway figure: Subtype-dependent bimodal response to semaphorins is distinguished by protein synthesis requirement
